Pathway figure: A novel Filamentous Flower mutant suppresses brevipedicellus developmental defects and modulates glucosinolate and auxin levels
Paper: A novel Filamentous Flower mutant suppresses brevipedicellus developmental defects and modulates glucosinolate and auxin levels. Scott J. Douglas, et al. PLoS One. 2017;12(5):e0177045. PMC5426679, F6
Candidate Homo sapiens genes, from OCR of the figure and alias matching: MAML1

Caption: (A) Schematic representation of the aliphatic glucosinolate biosynthetic pathway showing genes involved in various steps. The numbers beside the AGI identifiers indicate the change in expression of these genes in bp er fil-10 suppressor vs. the parent bp er line as gauged by microarray analysis. Question marks indicate uncertainly about the involvement of these genes in the indicated steps. The green text identifies specific glucosinolate metabolites that are products of the enzymatic steps and for which quantitative analysis was performed (see ). (B) QRT-PCR analyses of selected GSL biosynthetic genes, confirming down regulation of these genes in bp er fil-10 verses the bp er parent. The GSTF11 gene (At3g03190) was selected for analysis as its expression pattern is very similar to that of FIL (eFP browser data) and the gene has been implicated in GSL biosynthesis. The relative expression ratio of the bp er fil-10 mutant is shown and error bars are the standard error of the mean. Pair-wise t-tests on linear transformed ΔCT values revealed that all differences are statistically significant (p<0.034).
